MNXR113644: L-phenylalanine 2,3-aminomutase [(S)-3-amino-3-phenylpropanoate]

Reaction: L-phenylalanine (MNXM741664) = (S)-3-amino-3-phenylpropanoate (MNXM97156)
Mass and charge balanced.
Compounds:
- L-phenylalanine (MNXM741664; chebi:58095), C9H11NO2, charge 0, SMILES [NH3+][C@@H](CC1=CC=CC=C1)C(=O)[O-]
- (S)-3-amino-3-phenylpropanoate (MNXM97156; chebi:68506), C9H11NO2, charge 0, SMILES [NH3+][C@@H](CC(=O)[O-])C1=CC=CC=C1
EC numbers: 5.4.3.11 (phenylalanine aminomutase (D-beta-phenylalanine forming))

The same reaction in each source database:
- KEGG R10287 (L-phenylalanine 2,3-aminomutase [(S)-3-amino-3-phenylpropanoate]): L-Phenylalanine <=> D-beta-Phenylalanine
- MetaCyc RXN-13649: L-phenylalanine = (3S)-beta-phenylalanine
- Rhea 34527: L-phenylalanine = (S)-3-amino-3-phenylpropanoate
- ModelSEED rxn40129 (L-phenylalanine 2,3-aminomutase [(S)-3-amino-3-phenylpropanoate]): L-Phenylalanine = D-beta-Phenylalanine
